Enzyme Inhibitors
Canis lupus familiaris, Comparative Toxicogenomics Database, MeSH D004791

Effects on cell and tissue processes:
- Enzyme Inhibitors results in increased negative regulation of epithelial to mesenchymal transition, in Madin Darby Canine Kidney Cells (PMID 30587574)
- Enzyme Inhibitors results in increased negative regulation of stress fiber assembly, in Madin Darby Canine Kidney Cells (PMID 30587574)
- Enzyme Inhibitors results in increased negative regulation of tight junction disassembly, in Madin Darby Canine Kidney Cells (PMID 30587574)
